Reaction: Keratan sulfate I, degradation product 2 + Protein asparagine = Keratan sulfate I, degradation product 1 + H2O
Not balanced or not checked.
Compounds:
- Keratan sulfate I, degradation product 2 (MNXM11985; biggM:ksi_deg2)
- Protein asparagine (MNXM145923; keggC:C03021), C5H7N3O3*2, charge 0, SMILES [*]NC(=O)[C@H](CC(N)=O)NC([*])=O
- Keratan sulfate I, degradation product 1 (MNXM8784; biggM:ksi_deg1)
- H2O (WATER; mnx:WATER), H2O, charge 0, SMILES [H]O[H]

The same reaction in each source database:
- BiGG: Asn  X  Ser FSLASH Thr l + Keratan sulfate I, degradation product 2 = H2O H2O + Keratan sulfate I, degradation product 1

Names: Glycosylasparaginase, lysosomal

Source identifiers: BiGG GASNASE3ly
MetaNetX MNXR100044
